Text mining of the figure suggests these Homo sapiens genes: ATM, TSC2, MTOR

Caption: Schematic showing cytoplasmic signaling pathway from ATM to TSC2 via LKB1 and AMPK to repress mTORC1 and induce autophagy.
Paper: ATM signals to TSC2 in the cytoplasm to regulate mTORC1 in response to ROS. Angela Alexander, et al. Proc Natl Acad Sci U S A. 2010 Mar 2;107(9):4153-4158. PMC2840158, Fig. 6
Pathway figure: Schematic showing cytoplasmic signaling pathway from ATM to TSC2 via LKB1 and AMPK to repress mTORC1 and induce autophagy
